(2Z,6Z)-farnesyl diphosphate = (Z)-gamma-bisabolene + diphosphate
Rhea reaction RHEA:68788

Left side:
- (2Z,6Z)-farnesyl diphosphate [2-cis,6-cis-farnesyl diphosphate(3−)]: CHEBI:60374; formula C15H25O7P2, charge -3; SMILES CC(C)=CCC/C(C)=C\CC/C(C)=C\COP(=O)([O-])OP(=O)([O-])[O-]
Right side:
- (Z)-gamma-bisabolene [(Z)-γ-bisabolene]: CHEBI:49238; formula C15H24, charge 0; SMILES CC(C)=CCC/C(C)=C1\CC=C(C)CC1
- diphosphate [diphosphate(3−)]: CHEBI:33019; formula HO7P2, charge -3; SMILES O=P([O-])([O-])OP(=O)([O-])O
Reaction SMILES (left to right): CC(C)=CCC/C(C)=C\CC/C(C)=C\COP(=O)([O-])OP(=O)([O-])[O-]>>CC(C)=CCC/C(C)=C1\CC=C(C)CC1.O=P([O-])([O-])OP(=O)([O-])O
Status: approved, chemically balanced.

Enzymes curated in Swiss-Prot (4 proteins, 2 organisms):
- Solanum habrochaites (Wild tomato) (Lycopersicon hirsutum): TPS12, Sesquiterpene synthase 12 (G8H5M8; physiological direction left-to-right; experimental; PMID:21818683); TPS17, Terpene synthase 17 (G8H5N0; physiological direction left-to-right; experimental; PMID:21818683)
- Solanum lycopersicum (Tomato) (Lycopersicon esculentum): TPS12, Sesquiterpene synthase 12 (D5KXD2; physiological direction left-to-right; experimental; PMID:21818683); TPS17, Terpene synthase 17 (G5CV52; physiological direction left-to-right; experimental; PMID:21818683)

Literature: PMID:21818683
